MNXR202705: reaction in the MetaNetX namespace

Reaction: [4-(deca-1,8-diyl)-2,5-dioxo-2,5-dihydro-3-furanyl]acetate + CoA + H2O = (2E,10E)-dode-2,10-dicenoyl-CoA + H(+) + oxaloacetate
Mass and charge balanced.
Compounds:
- [4-(deca-1,8-diyl)-2,5-dioxo-2,5-dihydro-3-furanyl]acetate (MNXM1379881; chebi:197420), C16H19O5, charge -1, SMILES C/C=C/CCCCC/C=C/C1=C(CC(=O)[O-])C(=O)OC1=O
- CoA (MNXM727276; chebi:57287), C21H32N7O16P3S, charge -4, SMILES CC(C)(COP(=O)([O-])OP(=O)([O-])OC[C@H]1O[C@@H](N2C=NC3=C2N=CN=C3N)[C@H](O)[C@@H]1OP(=O)([O-])[O-])[C@@H](O)C(=O)NCCC(=O)NCCS
- H2O (WATER; mnx:WATER), H2O, charge 0, SMILES [H]O[H]
- (2E,10E)-dode-2,10-dicenoyl-CoA (MNXM1379886; chebi:197428), C33H50N7O17P3S, charge -4, SMILES C/C=C/CCCCCC/C=C/C(=O)SCCNC(=O)CCNC(=O)[C@H](O)C(C)(C)COP(=O)([O-])OP(=O)([O-])OC[C@H]1O[C@@H](N2C=NC3=C2N=CN=C3N)[C@H](O)[C@@H]1OP(=O)([O-])[O-]
- H(+) (MNXM1; mnx:PROTON), H, charge 1, SMILES [H+]
- oxaloacetate (MNXM46; chebi:16452), C4H2O5, charge -2, SMILES O=C([O-])CC(=O)C(=O)[O-]

The same reaction in each source database:
- Rhea 77647: (2E,10E)-dode-2,10-dicenoyl-CoA + oxaloacetate + H(+) = [4-(deca-1,8-diyl)-2,5-dioxo-2,5-dihydro-3-furanyl]acetate + CoA + H2O
